Heparan sulfate biosynthesis in Ciona intestinalis (Transparent sea squirt) (Ascidia intestinalis)

Class: Glycan metabolism

Member: Xylosyltransferase, gene xt, UniProt Q5QQ55, EC 2.4.2.26
  L-seryl-[protein] + UDP-alpha-D-xylose = 3-O-(beta-D-xylosyl)-L-seryl-[protein] + UDP + H(+) [RHEA:50192]
  Cofactors: a divalent metal cation
  Location: Endoplasmic reticulum membrane; Single-pass type II membrane protein. Golgi apparatus membrane; Single-pass type II membrane protein
  Function: Catalyzes the first step in biosynthesis of glycosaminoglycan. Transfers D-xylose from UDP-D-xylose to specific serine residues of the core protein. Initial enzyme in the biosynthesis of chondroitin sulfate and dermatan sulfate proteoglycans in fibroblasts and chondrocytes.
